ELAVL2: innate immunity interactions
Curated in InnateDB. Organism: Homo sapiens.

BMI1 physically associates with ELAVL2 (physical association). coimmunoprecipitation, epithelial cell, prostate gland, PMID 24457600